Organism: Homo sapiens
Type: enzyme
Location: Mitochondrion inner membrane
General function: Involved in cytochrome-c oxidase activity
Specific function: This protein is one of the nuclear-coded polypeptide chains of cytochrome c oxidase, the terminal oxidase in mitochondrial electron transport
Domains: COX7B (PF05392)

## Associated metabolites
Oxygen; Water

## Gene Ontology
Component: cell part; membrane part; mitochondrial respiratory chain; mitochondrial membrane part
Function: cytochrome-c oxidase activity; heme-copper terminal oxidase activity; oxidoreductase activity; catalytic activity

## References
PMID 15489334, PMID 15623157

Protein: Cytochrome c oxidase subunit 7B2, mitochondrial (gene COX7B2, UniProt Q8TF08, HMDBP03200, locus 4p12); also called Cytochrome c oxidase polypeptide VIIb2